6 reactions in ModelSEED biochemistry, ordered through shared intermediates.

1. rxn05800 | UDP-glucose:glycogen 4-alpha-D-glucosyltransferase | UDP => UDP-glucose | EC 2.4.1.11, 2.4.1.12, 2.4.1.168, 2.4.1.183, 2.4.1.34; dG'0 -59.7 +/- 1.6 kcal/mol (dGPredictor)
2. rxn06659 | UDP-D-galacturonate:1,4-alpha-poly-D-galacturonate 4-alpha-D-galacturonosyltransferase | UDP => UDPgalacturonate | EC 2.4.1.43
3. rxn17379 | UDP-glycogen synthase | UDP => UDP-GLUCOSE | EC 2.4.1.11, 2.4.1.12, 2.4.1.168, 2.4.1.34; dG'0 -60.5 +/- 1.8 kcal/mol (dGPredictor)
4. rxn23767 | RXN-2081.c | S-Adenosyl-L-methionine + 1-4-alpha-D-galacturonosyl <=> S-Adenosyl-homocysteine + Methylesterified-homogalacturonan | EC 2.1.1.-
5. rxn25681 | XGA xylosyltransferase | UDP-xylose + 1-4-alpha-D-galacturonosyl <=> UDP + Xylogalacturonan | EC 2.4.2.41
6. rxn41899 | unnamed reaction | S-Adenosyl-L-methionine + 1-4-alpha-D-galacturonosyl <=> S-Adenosyl-homocysteine + H+ + Pectin

These steps belong to the MetaCyc pathway Primary Cell Wall.
Classes: Polysaccharide Biosynthesis; Glycan Biosynthesis; Cell Structure Biosynthesis; Glycan Pathways; Carbohydrate Biosynthesis
Contained in: Plant Cell Structures
Contains: 1,3-β-D-glucan biosynthesis; cellulose biosynthesis; homogalacturonan biosynthesis; xylogalacturonan biosynthesis